Glycan: IV6NeuAc-Lc4-Cer
KEGG glycan G00983
Also called: (Gal)2 (Glc)1 (GlcNAc)1 (Neu5Ac)1 (Cer)1

Properties:
  Mass: 980.9 (Cer)
  Composition: (Gal)2 (Glc)1 (GlcNAc)1 (Neu5Ac)1 (Cer)1
